Organism: Roseiflexus castenholzii DSM 13941
Source: RegPrecise 3
Regulator type: RNA regulatory element
Size: 1 genes in 1 operons
Method: comparative genomics reconstruction; positions are relative to the first gene's start codon

Regulated operons:
Operon ileS
  Element: CAAAGGCCGTGACGG... at -296 (score 86.5)
  ileS (Rcas_0322): Isoleucyl-tRNA synthetase (EC 6.1.1.5)

Regulon: T-box(Ile) regulon
Biological process: Amino acid metabolism
Effector: Ile-tRNA
Regulator family: RF00230
Regulog: T-box(Ile) - Chloroflexia
